5,6-Dihydroxy-3-methyl-2-oxo-1,2,5,6-tetrahydroquinoline (cpd04113) in ModelSEED biochemistry

formula C10H11NO3, charge 0, mass 193.0; SMILES Cc1cc2c([nH]c1=O)C=CC(O)C2O; InChIKey SQVOTYNRTIAIBT-UHFFFAOYSA-N

Synonyms: 5,6-dihydrodiol-3-methyl-2-oxo-1,2-dihydroquinoline; 5,6-dihydroxy-3-methyl-1,5,6-trihydroquinolin-2-one; 5,6-dihydroxy-3-methyl-5,6-dihydroquinolin-2(1H)-one

KEGG C06726; MetaCyc CPD-981; ChEBI 17143

Formed in:
- NADH + O2 + H+ + 3-Methyl-quinolin-2-ol => NAD + 5,6-Dihydroxy-3-methyl-2-oxo-1,2,5,6-tetrahydroquinoline (rxn24155, EC 1.14.12.16)
Consumed in:
- NAD + 5,6-Dihydroxy-3-methyl-2-oxo-1,2,5,6-tetrahydroquinoline => NADH + H+ + 5,6-Dihydroxy-3-methyl-2-oxo-1,2-dihydroquinoline (rxn03623, EC 1.3.1.65)